Caspases in extrinsic and intrinsic apoptosis
Caspases control antiviral innate immunity. Huihui Chen, et al. Cell Mol Immunol. 2017 Sep;14(9):736-747. PMC5596246, F1

Caspases in extrinsic and intrinsic apoptosis. The extrinsic apoptosis pathway is activated by ligand binding and the death receptor, which then recruits TRADD or FADD to form a DISC complex, resulting in the activation of initiator caspase-8 or -10. These caspases then directly cleave and activate the effector caspases-3, -6 and -7, effectively executing cellular apoptosis. Alternatively, the intrinsic apoptotic pathway can be activated by intrinsic stimuli, including various cellular stressors, DNA damage and growth factor deprivation. Subsequently, the activation of BAK and BAX or the inactivation of anti-apoptotic BCL-2 family members leads to MOMP and the release of mitochondrial factors, such as cytochrome c. Cytochrome c binding to APAF-1 is important for the activation and oligomerization of caspase-9 to form the apoptosome. The activation of caspase-9 then initiates apoptosis by activating the effector caspases. FADD, FAS-associated death domain; TRADD, TNFR-associated death domain; DISC, death-inducing signaling complex; caspases, cysteinyl aspartate proteinases; BAX, BCL-2-associated X protein; BAK, BCL-2 antagonist or killer; MOMP, mitochondrial outer-membrane permeabilization; APAF-1, apoptotic protease-activating factor 1.

Candidate Homo sapiens genes, from OCR of the figure and alias matching: TRADD, FADD, BAX, APAF1
